dibromoacetonitrile
Mus musculus, Comparative Toxicogenomics Database, MeSH C051715

Dibromoacetonitrile results in increased expression of protein:
- Atf4, Atf6, Bax, Becn1, Ddit3, Hspa5 (PMID 38065397)

Dibromoacetonitrile results in decreased expression of protein:
- Bcl2 (PMID 38065397)

Dibromoacetonitrile results in increased phosphorylation of protein:
- Eif2ak3 (PMID 38065397)

Dibromoacetonitrile results in decreased splicing of protein:
- Xbp1 (PMID 38065397)

Interactions in context:
- 4-phenylbutyric acid inhibits the reaction [dibromoacetonitrile results in increased expression of ATF4 protein] (PMID 38065397)
- 3-methyladenine inhibits the reaction [dibromoacetonitrile results in increased expression of BAX protein] (PMID 38065397)
- 4-phenylbutyric acid inhibits the reaction [dibromoacetonitrile results in increased expression of BAX protein] (PMID 38065397)
- Acetylcysteine inhibits the reaction [dibromoacetonitrile results in increased expression of BAX protein] (PMID 38065397)
- 3-methyladenine inhibits the reaction [dibromoacetonitrile results in decreased expression of BCL2 protein] (PMID 38065397)
- 4-phenylbutyric acid inhibits the reaction [dibromoacetonitrile results in decreased expression of BCL2 protein] (PMID 38065397)
- Acetylcysteine inhibits the reaction [dibromoacetonitrile results in decreased expression of BCL2 protein] (PMID 38065397)
- 3-methyladenine inhibits the reaction [dibromoacetonitrile results in increased expression of BECN1 protein] (PMID 38065397)
- 4-phenylbutyric acid inhibits the reaction [dibromoacetonitrile results in increased expression of BECN1 protein] (PMID 38065397)
- Acetylcysteine inhibits the reaction [dibromoacetonitrile results in increased expression of BECN1 protein] (PMID 38065397)
- 4-phenylbutyric acid inhibits the reaction [dibromoacetonitrile results in increased expression of DDIT3 protein] (PMID 38065397)
- Acetylcysteine inhibits the reaction [dibromoacetonitrile results in increased expression of DDIT3 protein] (PMID 38065397)
- 4-phenylbutyric acid inhibits the reaction [dibromoacetonitrile results in increased phosphorylation of EIF2AK3 protein] (PMID 38065397)
- Acetylcysteine inhibits the reaction [dibromoacetonitrile results in increased phosphorylation of EIF2AK3 protein] (PMID 38065397)
- 4-phenylbutyric acid inhibits the reaction [dibromoacetonitrile results in increased expression of HSPA5 protein] (PMID 38065397)
- Acetylcysteine inhibits the reaction [dibromoacetonitrile results in increased expression of HSPA5 protein] (PMID 38065397)
- 3-methyladenine inhibits the reaction [dibromoacetonitrile results in increased expression of and results in increased localization of MAP1LC3B protein] (PMID 38065397)
- 4-phenylbutyric acid inhibits the reaction [dibromoacetonitrile results in increased expression of and results in increased localization of MAP1LC3B protein] (PMID 38065397)
- Acetylcysteine inhibits the reaction [dibromoacetonitrile results in increased expression of MAP1LC3B protein] (PMID 38065397)
- Chloroquine promotes the reaction [dibromoacetonitrile results in increased expression of and results in increased localization of MAP1LC3B protein] (PMID 38065397)
- dibromoacetonitrile results in increased expression of and results in increased localization of MAP1LC3B protein (PMID 38065397)

Effects on cell and tissue processes:
- 3-methyladenine inhibits the reaction [dibromoacetonitrile results in increased positive regulation of apoptotic process], in Hippocampus, Neurons, Cell Line (PMID 38065397)
- 4-phenylbutyric acid inhibits the reaction [dibromoacetonitrile results in increased positive regulation of apoptotic process], in Hippocampus, Neurons, Cell Line (PMID 38065397)
- Acetylcysteine inhibits the reaction [dibromoacetonitrile results in increased positive regulation of apoptotic process], in Hippocampus, Neurons, Cell Line (PMID 38065397)
- dibromoacetonitrile results in increased positive regulation of apoptotic process, in Hippocampus, Neurons, Cell Line (PMID 38065397)
- dibromoacetonitrile results in increased positive regulation of autophagosome assembly, in Hippocampus, Neurons, Cell Line (PMID 38065397)
- 4-phenylbutyric acid inhibits the reaction [dibromoacetonitrile results in increased positive regulation of autophagy], in Hippocampus, Neurons, Cell Line (PMID 38065397)
- dibromoacetonitrile results in increased positive regulation of autophagy, in Hippocampus, Neurons, Cell Line (PMID 38065397)
- Reactive Oxygen Species promotes the reaction [dibromoacetonitrile results in increased positive regulation of autophagy], in Hippocampus, Neurons, Cell Line (PMID 38065397)
- dibromoacetonitrile results in increased positive regulation of PERK-mediated unfolded protein response, in Hippocampus, Neurons, Cell Line (PMID 38065397)
- [dibromoacetonitrile results in increased positive regulation of reactive oxygen species biosynthetic process] which results in increased positive regulation of PERK-mediated unfolded protein response, in Hippocampus, Neurons, Cell Line (PMID 38065397)
- 4-phenylbutyric acid inhibits the reaction [dibromoacetonitrile results in increased positive regulation of reactive oxygen species biosynthetic process], in Hippocampus, Neurons, Cell Line (PMID 38065397)
- Acetylcysteine inhibits the reaction [dibromoacetonitrile results in increased positive regulation of reactive oxygen species biosynthetic process], in Hippocampus, Neurons, Cell Line (PMID 38065397)
- dibromoacetonitrile results in increased positive regulation of reactive oxygen species biosynthetic process, in Hippocampus, Neurons, Cell Line (PMID 38065397)
